Left side:
- L-tryptophan [L-tryptophan zwitterion]: CHEBI:57912; formula C11H12N2O2, charge 0; SMILES [NH3+][C@@H](Cc1c[nH]c2ccccc12)C(=O)[O-]
- ATP [ATP(4−)]: CHEBI:30616; formula C10H12N5O13P3, charge -4; SMILES Nc1ncnc2c1ncn2[C@@H]1O[C@H](COP(=O)([O-])OP(=O)([O-])OP(=O)([O-])[O-])[C@@H](O)[C@H]1O
- H2O [water]: CHEBI:15377; formula H2O, charge 0; SMILES O
Right side:
- D-tryptophan [D-tryptophan zwitterion]: CHEBI:57719; formula C11H12N2O2, charge 0; SMILES [NH3+][C@H](Cc1c[nH]c2ccccc12)C(=O)[O-]
- AMP [adenosine 5'-monophosphate(2−)]: CHEBI:456215; formula C10H12N5O7P, charge -2; SMILES Nc1ncnc2c1ncn2[C@@H]1O[C@H](COP(=O)([O-])[O-])[C@@H](O)[C@H]1O
- diphosphate [diphosphate(3−)]: CHEBI:33019; formula HO7P2, charge -3; SMILES O=P([O-])([O-])OP(=O)([O-])O
- H(+) [hydron]: CHEBI:15378; formula H, charge 1; SMILES [H+]
Reaction SMILES (left to right): [NH3+][C@@H](CC1=CNC2=C1C=CC=C2)C(=O)[O-].NC1=NC=NC2=C1N=CN2[C@@H]1O[C@H](COP(=O)([O-])OP(=O)([O-])OP(=O)([O-])[O-])[C@@H](O)[C@H]1O.[H]O[H]>>[NH3+][C@H](CC1=CNC2=C1C=CC=C2)C(=O)[O-].NC1=NC=NC2=C1N=CN2[C@@H]1O[C@H](COP(=O)([O-])[O-])[C@@H](O)[C@H]1O.O=P([O-])([O-])OP(=O)([O-])O.[H+]
Status: approved, chemically balanced.

Enzymes curated in Swiss-Prot (1 proteins, 1 organisms):
- Aspergillus nidulans (strain FGSC A4 / ATCC 38163 / CBS 112.46 / NRRL 194 / M139) (Emericella nidulans): ivoA, Nonribosomal peptide synthetase ivoA (C8V7P4; physiological direction left-to-right; experimental; PMID:31573806)

Literature: PMID:31573806

These participants make up RHEA:63892: L-tryptophan + ATP + H2O = D-tryptophan + AMP + diphosphate + H(+)
